Slfn5 (MGI:MGI:1329004)
Organism: Mus musculus
Type: Gene Ontology causal activity model

Other statements:
- Slfn5 (located in nucleus) [direct assay: PMID 18355440]